Pathway: L-arginine biosynthesis
Organism: Bacillus pumilus (strain SAFR-032)

Class: Amino-acid biosynthesis

Regulator: Arginine repressor, gene argR (BPUM_2157), UniProt A8FF09
  Location: Cytoplasm
  Function: Regulates arginine biosynthesis genes.

Sub-pathway: L-arginine from L-ornithine and carbamoyl phosphate
Step 2 of 3: Argininosuccinate synthase, gene argG (BPUM_2577), UniProt A8FG70, EC 6.3.4.5
  L-citrulline + L-aspartate + ATP = 2-(N(omega)-L-arginino)succinate + AMP + diphosphate + H(+) [RHEA:10932]
  Location: Cytoplasm
  Evidence for the pathway: by sequence model
Step 3 of 3: Argininosuccinate lyase, gene argH (BPUM_2576), UniProt A8FG69, EC 4.3.2.1
  2-(N(omega)-L-arginino)succinate = fumarate + L-arginine [RHEA:24020]
  Location: Cytoplasm
  Evidence for the pathway: by sequence model

Sub-pathway: N(2)-acetyl-L-ornithine from L-glutamate
Step 2 of 4: Acetylglutamate kinase, gene argB (BPUM_1044), UniProt A8FBW1, EC 2.7.2.8
  N-acetyl-L-glutamate + ATP = N-acetyl-L-glutamyl 5-phosphate + ADP [RHEA:14629]
  Location: Cytoplasm
  Function: Catalyzes the ATP-dependent phosphorylation of N-acetyl-L-glutamate.
  Evidence for the pathway: by sequence model
